# Sulpiride Drug Metabolism Action Pathway (SMP0142848, PW144516)

Organism: Homo sapiens
Category: Metabolite Pathway / Drug Action

## Compounds and other labels in the diagram
Sulpiride